STAT2 (Homo sapiens): relations recorded in PhosphoSitePlus

STAT2 has its phosphorylation controlled by GSK3A [PMID 9153303, 31843895]; GSK3B [PMID 9153303, 31843895]; IKBKE [PMID 9153303, 32759968, 37036972]; LCK [PMID 8197134, 9153303, 12105218, 15767445, 17088085, 17442890 and 11 more]; MAPK12 [PMID 8197134, 9153303, 12105218, 15767445, 17088085, 17442890 and 11 more]; TBK1 [PMID 32759968, 37036972].